Regulated entity: NELFCD
Type: protein
Organism: Homo sapiens
Identifier: Q8IXH7
Protein name: Negative elongation factor C/D

Curated causal relations that act on it:
1. SRC (Proto-oncogene tyrosine-protein kinase Src) down-regulates the activity of NELFCD by phosphorylation at Tyr14 (GAIMDEDyYGSAAEW).
  Evidence (PMID 22238675; Chlorocebus aethiops): Here we show that c-Src interacts with TH1 by GST-pull down assay, coimmunoprecipitation and confocal microscopy assay. The interaction leads to phosphorylation of TH1 at Tyr-6 in vivo and in vitro. Phosphorylation of TH1 decreases its association with A-Raf and PAK1.
2. UBE3A (Ubiquitin-protein ligase E3A) destabilizes NELFCD by ubiquitination.
  Evidence (PMID 17131388; Homo sapiens, HeLa cell): In this paper, we identify here trihydrophobin 1 (TH1), an integral subunit of the human negative transcription elongation factor (NELF) complex, as a novel E6-AP interaction protein and a target of E6-AP-mediated degradation. Overexpression of E6-AP results in degradation of TH1 in a dose-dependent manner, whereas knock-down of endogenous E6-AP elevates the TH1 protein level.